EC 3.1.13.4: poly(A)-specific ribonuclease (BRENDA) (part 1 of 4)
Reaction: exonucleolytic cleavage of poly(A) to 5'-AMP
Class: Hydrolases > Acting on ester bonds > Exoribonucleases producing 5′-phosphomonoesters
Synonyms: 2',3'-exoribonuclease, 3'-exoribonuclease, adenosine-specific exonuclease, AHG2, AtPARN, carbon catabolite repression 4-like, CCR4, CCR4 deadenylase complex, Ccr4-Not complex, Ccr4p/Pop2p/Notp complex, Ccrn4l, CNOT6L nuclease, cytoplasmic deadenylase, deadenylase, hPAN, MMAR_3223, More, Noc, nocturnin, nuclease, polyadenylate-specific exoribo-, PAB1P-dependent poly(A)-nuclease, PAN, PAN2, PAN3, PARN, PARN-1, poly(A) nuclease, poly(A) nuclease complex, poly(A) ribonuclease, poly(A)-specific 3'-5' ribonuclease, poly(A)-specific 3'-exoribonuclease, poly(A)-specific mRNA exoribonuclease, poly(A)-specific ribonuclease, poly(A)-specific RNase, polyA-specific ribonuclease, Pop2p deadenylase, RNase AS

Schröder, H.C.; Zahn, R.K.; Dose, K.; Muller, W.E.G. Purification and characterization of a poly(A)-specific exoribonuclease from calf thymus (1980), J. Biol. Chem., 255, 4535-4538.
Organisms: Bos taurus
Protein: calf
Natural substrates and products: poly(A) RNA + H2O -> 5'-AMP + ? (no activity on poly(U), poly(C), 23rRNA); poly(A) RNA + H2O -> 5'-AMP + ? (exonucleolytic cleavage of poly(A) in either the single- or double-stranded form (poly(A)*poly(U)) to 5'-AMP (3'-exonucleolytic activity)); poly(A) RNA + H2O -> 5'-AMP + ? (does not disintegrate polyribosomes isolated from quail oviduct)
Substrates and products: 3',5-linked oligoadenylates + H2O -> 5'-AMP; poly(A) + H2O -> AMP; poly(A)-mRNA + H2O -> 5'-AMP (in single- or double-stranded form); poly(A)-poly(U) + H2O -> 5'-AMP + ? (double-stranded form)
Metals and ions: Ba2+ (activates); Ba2+ (less effective than Mg2+ or Mn2+); Ca2+ (activates); Ca2+ (less effective than Mg2+ or Mn2+); Co2+ (activates); Co2+ (less effective than Mg2+ or Mn2+); Cu2+ (activates); Cu2+ (less effective than Mg2+ or Mn2+); Mg2+ (required); Mg2+ (optimal activity at 3 mM); Mg2+ (can be replaced by Mn2+); Mn2+ (required); Mn2+ (optimal activity at 0.5 mM); Mn2+ (can be replaced by Mg2+); Sn2+ (activates); Sn2+ (less effective than Mg2+ or Mn2+); Zn2+ (activates); Zn2+ (less effective than Mg2+ or Mn2+)
Inhibitors (-): N-ethylmaleimide; NaCl (inhibition at 0.2 M ionic strength; inhibits at 150-200 mM); o-Iodobenzoate; phosphate (inhibits at 10 mM)
KM: 0.0051 mM for Poly(A)
Specific activity: 0.0625 µmol/min/mg
Source tissue: thymus
Subunits: dimer (1 * 58000, 1 * 31000, SDS-PAGE)
Molecular weight: 31000 Da (1 * 58000, 1 * 31000, SDS-PAGE); 58000 Da (1 * 58000, 1 * 31000, SDS-PAGE); 80000 Da (gel filtration)
pH optimum: 8.7-9.4
pH range: 8.4-10.5 (pH 8.4: about 25% of maximum activity, pH 10.5: about 15% of maximum activity)
Temperature optimum: 39 °C
Stability: stabilization with bovine serum albumin
Storage: -20oC, 20% glycerol, bovine serum albumin, 2 months, 20% loss of activity
Purification: to homogeneity

Schröder, H.C.; Bachmann, M.; Messer, R.; Muller, W.E.G. Nucleotide-specific ribonucleases from eucaryotes. Their possible role during poly(A)(+)mRNA maturation and degradation (1985), Prog. Mol. Subcell. Biol., 9, 53-103.
Organisms: Bos taurus, Mus musculus
Natural substrates and products: poly(A) RNA + H2O -> 5'-AMP + ? [Mus musculus, Bos taurus]
Substrates and products: 2',5'-linked oligoadenylates + H2O -> 5'-AMP (in interferon treated cells) [Bos taurus]; 3',5-linked oligoadenylates + H2O -> 5'-AMP [Mus musculus, Bos taurus]; poly(A) + H2O -> AMP [Bos taurus]; poly(A)-mRNA + H2O -> 5'-AMP (in single- or double-stranded form) [Mus musculus, Bos taurus]; poly(A)-mRNA + H2O -> 5'-AMP (no activity on xyloadenosine analogue) [Bos taurus]; poly(A)-poly(U) + H2O -> 5'-AMP + ? (double-stranded form) [Mus musculus, Bos taurus]
Inhibitors (-): N-ethylmaleimide [Bos taurus]; o-Iodobenzoate [Bos taurus]
kcat: 0.02 s-1 for Poly(A) [Bos taurus]
Localisation: nucleus [Mus musculus, Bos taurus]
Source tissue: L-5178-Y cell [Mus musculus]; thymus [Bos taurus]
Subunits: dimer (1 * 58000, 1 * 31000, SDS-PAGE) [Bos taurus]
Molecular weight: 31000 Da (1 * 58000, 1 * 31000, SDS-PAGE) [Bos taurus]; 58000 Da (1 * 58000, 1 * 31000, SDS-PAGE) [Bos taurus]; 80000 Da (gel filtration) [Bos taurus]
Temperature optimum: 39 °C [Bos taurus]
Stability: stabilization with glycerol and D-galactose [Bos taurus]
Purification: to homogeneity [Bos taurus]

Bachmann, M.; Schröder, H.C.; Messer, R.; Muller, W.E. Base-specific ribonucleases potentially involved in heterogeneous nuclear RNA processing and poly(A) metabolism (1984), FEBS Lett., 171, 25-30.
Organisms: Bos taurus, Mus musculus
Natural substrates and products: poly(A) RNA + H2O -> 5'-AMP + ? [Mus musculus, Bos taurus]
Substrates and products: 2',5'-linked oligoadenylates + H2O -> 5'-AMP (in interferon treated cells) [Bos taurus]; poly(A)-mRNA + H2O -> 5'-AMP [Mus musculus, Bos taurus]
Source tissue: L-5178-Y cell [Mus musculus]; thymus [Bos taurus]

Libonati, M. Degradation of poly A and double-stranded RNA by aggregates of pancreatic ribonuclease (1971), Biochim. Biophys. Acta, 228, 440-445.
Organisms: Bos taurus
Natural substrates and products: poly(A) RNA + H2O -> 5'-AMP + ?
Substrates and products: poly(A)-mRNA + H2O -> 5'-AMP (only the aggregated enzyme)
Source tissue: pancreas
Names used: similar enzyme: ribonuclease A, pancreatic ribonuclease A cleaves poly(A)-RNA only when aggregated

Sachs, A.B.; Deardorff, J.A. Translation initiation requires the PAB-dependent poly(A) ribonuclease in yeast (1992), Cell, 70, 961-973.
Organisms: Saccharomyces cerevisiae
Protein: several mutants
Natural substrates and products: poly(A) RNA + H2O -> 5'-AMP + ?
Substrates and products: poly(A)-mRNA + H2O -> 5'-AMP (absolute requirement for a ribonucleoprotein)
Activators (+): poly(A)-binding protein PAB 1 (PAB 1 required)
Molecular weight: 161000 Da (amino acid analysis); 161000 Da (76000 and 135000, SDS-PAGE)
Cloning: expression in yeast; mutagenized plasmids
Purification: to homogeneity
Names used: similar enzyme: PAN: PAB-dependent poly(A) ribonuclease

Boeck, R.; Tarun, S., Jr.; Rieger, M.; Deardorff, J.A.; Muller-Auer, S.; Sachs, A.B. The yeast Pan2 protein is required for poly(A)-binding protein-stimulated poly(A)-nuclease activity (1996), J. Biol. Chem., 271, 432-438.
Organisms: Saccharomyces cerevisiae
Protein: several mutants
Natural substrates and products: poly(A) RNA + H2O -> 5'-AMP + ?
Substrates and products: poly(A)-mRNA + H2O -> 5'-AMP (PAN mutants have only mild effects on deadenylation)
Activators (+): Pan2 protein (required for poly(A)-binding in poly(A) cleavage)
Molecular weight: 161000 Da (135000 polypeptide is not required for poly(A)-ribonuclease activity)
Purification: to homogeneity
Names used: similar enzyme: PAN: PAB-dependent poly(A) ribonuclease

Brown, C.E.; Sachs, A.B. Poly(A) tail length control in Saccharomyces cerevisiae occurs by message-specific deadenylation (1998), Mol. Cell. Biol., 18, 6548-6559.
Organisms: Saccharomyces cerevisiae
Protein: several mutants
Natural substrates and products: poly(A) RNA + H2O -> 5'-AMP + ?
Substrates and products: poly(A)-mRNA + H2O -> 5'-AMP (PAN mutants have only mild effects on deadenylation); poly(A)-mRNA + H2O -> 5'-AMP (PAN RNase does not cut poly(A)tails to lengths below 50 adenylate residues); poly(A)-mRNA + H2O -> 5'-AMP (controls poly(A)tail length); poly(A)-mRNA + H2O -> 5'-AMP (absolute requirement for a ribonucleoprotein)
Activators (+): 3'untranslated regions of RNA (regulates RNase acitvity)
Names used: similar enzyme: PAN: PAB-dependent poly(A) ribonuclease

Korner, C.G.; Wormington, M.; Muckenthaler, M.; Schneider, S.; Dehlin, E.; Wahle, E. The deadenylating nuclease (DAN) is involved in poly(A) tail removal during the meiotic maturation of Xenopus oocytes (1998), EMBO J., 17, 5427-5437.
Organisms: Bos taurus, Xenopus sp., Homo sapiens
Protein: PARN (O95453) [Homo sapiens]
Natural substrates and products: poly(A) RNA + H2O -> 5'-AMP + ? [Bos taurus, Xenopus sp., Homo sapiens]
Substrates and products: poly(A)-mRNA + H2O -> 5'-AMP [Bos taurus]; poly(A)-mRNA + H2O -> 5'-AMP (DAN involved in oocyte maturation) [Xenopus sp., Homo sapiens]
Metals and ions: K3PO4 (absolute required in absence of spermidine) [Bos taurus, Xenopus sp.]
Activators (+): CH3COOK (absolute required in absence of spermidine) [Bos taurus, Xenopus sp.]; spermidine (absolute required in absence of salt) [Bos taurus, Xenopus sp.]
Inhibitors (-): CH3COOK (inhibits in presence of spermidine) [Bos taurus, Xenopus sp.]; CH3COOK [Homo sapiens]; K3PO4 (inhibits in presence of spermidine) [Bos taurus, Xenopus sp.]; K3PO4 [Homo sapiens]; poly(A)-binding protein PAB 1 (inhibits; phased poly(A) shortening) [Homo sapiens]
Localisation: cytoplasm [Homo sapiens]; nucleus [Bos taurus, Homo sapiens]
Source tissue: oocyte [Homo sapiens]; pancreas [Bos taurus]
Molecular weight: 62000-74000 Da [Xenopus sp.]; 73500 Da (amino acid analysis) [Homo sapiens]
Cloning: expression in Escherichia coli [Homo sapiens]
Purification: of the recombinant protein [Homo sapiens]
Names used: similar enzyme: DAN: deanylating nuclease [Homo sapiens]

Tock, M.R.; Walsh, A.P.; Carroll, G.; McDowall, K.J. The CafA protein required for the 5'-maturation of 16S rRNA is a 5'-end-dependent ribonuclease that has context-dependent broad sequence specificity (2000), J. Biol. Chem., 275, 8726-8732.
Organisms: Escherichia coli
Natural substrates and products: poly(A) RNA + H2O -> 5'-AMP + ?
Substrates and products: poly(A)-mRNA + H2O -> 5'-AMP
Localisation: outer membrane
Purification: of the recombinant protein
Names used: RNase G; CafA is a 5'-end-dependent ribonuclease; similar enzyme: CafA: cytoplasmic axial filaments

Chen, J.; Chiang, Y.C.; Denis, C.L. CCR4, a 3'-5' poly(A) RNA and ssDNA exonuclease, is the catalytic component of the cytoplasmic deadenylase (2002), EMBO J., 21, 1414-1426.
Organisms: Saccharomyces cerevisiae
Protein: enzyme contains both RNA and single-stranded DNA 3-5-exonuclease activities
Substrates and products: poly(A)-mRNA + H2O -> 5'-AMP; poly(a)-ssDNA + H2O -> 5'-dAMP
Variants: D713A (significant reduction of enzymic activity); D780A (significant reduction of enzymic activity); E556A (complete loss of activity, E556 is the key Mg2+-binding residue); H818A (significant reduction of enzymic activity)
Names used: CCR4; cytoplasmic deadenylase

Martinez, J.; Ren, Y.G.; Thuresson, A.C.; Hellman, U.; Astrom, J.; Virtanen, A. A 54-kDa fragment of the Poly(A)-specific ribonuclease is an oligomeric, processive, and cap-interacting Poly(A)-specific 3' exonuclease (2000), J. Biol. Chem., 275, 24222-24230.
Organisms: Bos taurus
Protein: enzyme and 54 kDa fragment of enzyme
Substrates and products: poly(A)-mRNA + H2O -> 5'-AMP
Metals and ions: K+ (required, optimal around 100 mM); Mg2+ (divalent cation required around 1 mM, Mg2+ being most effective); Mn2+ (may partly substitute for Mg2+, 17% of activity detected with Mg2+); no activtiy with Zn2+, Ca2+; Na+ (may substitute for K*, less effective)
Inhibitors (-): m7G(5')ppp(5')G cap analogue
Specific activity: 211000 µmol/min/mg (pH 7.0, 30°C)
Source tissue: thymus
Subunits: trimer (3 * 74000, SDS-PAGE, a 54000 Da polypeptide fragment is responsible for activity)
Molecular weight: 74000 Da (3 * 74000, SDS-PAGE, a 54000 Da polypeptide fragment is responsible for activity); 180000-220000 Da (gel filtration)
pH optimum: 7
Purification: partial

Ren, Y.G.; Martinez, J.; Virtanen, A. Identification of the active site of poly(A)-specific ribonuclease by site-directed mutagenesis and Fe(2+)-mediated cleavage (2002), J. Biol. Chem., 277, 5982-5987.
Organisms: Homo sapiens
Metals and ions: Fe2+ (can substitute for Mg2+, Mn2+, optimal at 0.01 mM, two binding sites); Mg2+ (or Mn2+, required); Mn2+ (or Mg2+, required)
Variants: D28A (catalytically inactive, RNA-binding is not affected); D292A (catalytically inactive, RNA-binding is not affected); D382A (catalytically inactive, RNA-binding is not affected); E30A (catalytically inactive, RNA-binding is not affected)
Purification: recombinant enzymes

Uchida, N.; Hoshino, S.i.; Katada, T. Identification of a human cytoplasmic poly(A) nuclease complex stimulated by poly(A)-binding protein (2004), J. Biol. Chem., 279, 1383-1391.
Organisms: Homo sapiens
Protein: PAN2 (Q504Q3) (catalytic subunit hPAN2, regulatory subunit hPAN3: Q76E13; catalytic subunit hPAN2, regulatory subunit hPAN3)
Substrates and products: poly(A)-mRNA + H2O -> 5'-AMP
Metals and ions: Mg2+ (required)
Activators (+): polyadenylate-binding protein (or spermidine, required for activity of hPAN complex, cannot stimulate hPAN2 alone); spermidine (or polyadenylate-binding protein, required for activity of hPAN2 and of hPAN complex)
Inhibitors (-): Poly(A) (strong inhibition of both spermidine- and polyadenylate-binding protein-activated hPAN complex); poly(C) (strong inhibition of spermidine-, slight inhibition of polyadenylate-binding protein-activated hPAN complex)
Ki: 0.00007 mM for Poly(A) (37°C, pH 7.5, spermidine-activated hPAN); 0.002 mM for poly(C) (37°C, pH 7.5, spermidine-activated hPAN)
Localisation: cytoplasm
Subunits: x * 135007, catalytic subunit hPAN2, + x * 75886, regulatory subunit hPAN3, calculated from amino acid sequence
Molecular weight: 75886 Da (x * 135007, catalytic subunit hPAN2, + x * 75886, regulatory subunit hPAN3, calculated from amino acid sequence); 135007 Da (x * 135007, catalytic subunit hPAN2, + x * 75886, regulatory subunit hPAN3, calculated from amino acid sequence)
Names used: hPAN

Virtanen, A.; Martinez, J.; Ren, Y.G. Purification of poly(A)-specific ribonuclease (2001), Methods Enzymol., 342, 303-309.
Organisms: Bos taurus, Homo sapiens, Xenopus sp.
Substrates and products: enzyme is 5-6 times more active if the substrate is m7G(5)ppp(5)G capped [Homo sapiens, Bos taurus, Xenopus sp.]; poly(A)-mRNA + H2O -> 5'-AMP [Homo sapiens, Bos taurus, Xenopus sp.]
Metals and ions: K+ (required, optimal at about 100 mM) [Homo sapiens, Bos taurus, Xenopus sp.]; Mg2+ (required, optimal at about 1 mM, preferred kind of divalent cation) [Homo sapiens, Bos taurus, Xenopus sp.]; Na+ (may substitute for K+, but less effective) [Homo sapiens, Bos taurus, Xenopus sp.]
Specific activity: overview on assay methods and conditions [Homo sapiens, Bos taurus, Xenopus sp.]
Source tissue: HeLa cell [Homo sapiens]; oocyte [Xenopus sp.]; thymus [Bos taurus]
pH optimum: 7 [Homo sapiens, Bos taurus, Xenopus sp.]
Storage: -70°C, stable for several months [Homo sapiens, Bos taurus, Xenopus sp.]
Purification: overview on conditions [Homo sapiens, Bos taurus, Xenopus sp.]

Gao, M.; Fritz, D.T.; Ford, L.P.; Wilusz, J. Interaction between a poly(A)-specific ribonuclease and the 5' cap influences mRNA deadenylation rates in vitro (2000), Mol. Cell, 5, 479-488.
Organisms: Homo sapiens
Reaction and mechanism: exonucleolytic cleavage of poly(A) to 5'-AMP (mechansim, substrate recognition of mRNA for degradation)
Natural substrates and products: physiological role of enzyme, recognition mechanisms that target mRNA for degradation
Source tissue: HeLa cell

Lai, W.S.; Kennington, E.A.; Blackshear, P.J. Tristetraprolin and its family members can promote the cell-free deadenylation of AU-rich element-containing mRNAs by poly(A) ribonuclease (2003), Mol. Cell. Biol., 23, 3798-3812.
Organisms: Homo sapiens
Protein: PARN (O95453)
Substrates and products: polyadenylated RNA containing AU-rich elements + H2O -> RNA containing AU-rich elements + AMP
Activators (+): tristetraprolin (required for degradation of polyadenylated RNA containing AU-rich elements)

Ren, Y.G.; Martinez, J.; Kirsebom, L.A.; Virtanen, A. Inhibition of Klenow DNA polymerase and poly(A)-specific ribonuclease by aminoglycosides (2002), RNA, 8, 1393-1400.
Organisms: Bos taurus
Inhibitors (-): kanamycin A (50% inhibition by high nanomolar concentrations, competition with divalent metal ions); kanamycin B (50% inhibition by high nanomolar concentrations, competition with divalent metal ions); lividomycin (50% inhibition by high nanomolar concentrations, competition with divalent metal ions); model of inhibition mechanism for aminoglycosides, competition with divalent metal ions; neomycin B (50% inhibition by high nanomolar concentrations, inhibition is pH-dependent, competition with divalent metal ions); paromomycin (50% inhibition by high nanomolar concentrations, competition with divalent metal ions); tobramycin (50% inhibition by high nanomolar concentrations, competition with divalent metal ions)
Ki: 0.0004 mM for neomycin B (pH 7.0)
Source tissue: thymus

Dunn, E.F.; Hammell, C.M.; Hodge, C.A.; Cole, C.N. Yeast poly(A)-binding protein, Pab1, and PAN, a poly(A) nuclease complex recruited by Pab1, connect mRNA biogenesis to export (2005), Genes Dev., 19, 90-103.
Organisms: Saccharomyces cerevisiae
Natural substrates and products: the poly(A)-binding protein, Pab1, and PAN, a poly(A) nuclease complex recruited by Pab1, connect mRNA biogenesis and 3' processing to export, Pab1p is essential, but several bypass suppressors exist, deletion leads to exosome-dependent retention at sites of transcription and inefficient nRNA release, e.g. of SSA4 mRNA, Pab1p and PAN interaction mechanism, overview
Localisation: Pab1p contains a non-essential leucine-rich nuclear export signal and shuttles in an Xpo1/Gsp-1-dependent manner between the nucleus and the cytoplasm; nucleus (PAN)
Cloning: expression of GFP-tagged wild-type and mutant Pab1p in Xpo1-1 cells at 23°C and at 37°C leading to hyperadenylation of SSA4 mRNA, phenotype or recombinant cells, overview
Names used: PAN; poly(A) nuclease complex

Mangus, D.A.; Evans, M.C.; Agrin, N.S.; Smith, M.; Gongidi, P.; Jacobson, A. Positive and negative regulation of poly(A) nuclease (2004), Mol. Cell. Biol., 24, 5521-5533.
Organisms: Saccharomyces cerevisiae
Protein: strains L40 and yAS1255, a pab1DELTA strain, and a pan3DELTA strain yME43
Natural substrates and products: the enzyme plays an important role in the posttranscriptional maturation of mRNA poly(A) tails, factors involved in positive, e.g. Pan3p, and negative, e.g. Pbp1p, regulation, schematic model, overview
Substrates and products: protein-protein interaction specificity, Pab1p interacts with Pan3p and Pbp1p, which also interact with each other, Pbp1p interacts with itself, binding pocket structures, overview
Inhibitors (-): 3-aminotriazole (competitive inhibitor)
Variants: A519V (site-directed mutagenesis of Pab1p, the mutant shows no resistance to 3-AT in contrast to the wild-type protein, identification of interaction residues and domains with Ppb1p, Pan2p and Pan3p); G444D (site-directed mutagenesis of Pab1p, the mutant shows no resistance to 3-AT in contrast to the wild-type protein, identification of interaction residues and domains with Ppb1p, Pan2p and Pan3p); G528D (site-directed mutagenesis of Pab1p, the mutant shows no resistance to 3-AT in contrast to the wild-type protein, identification of interaction residues and domains with Ppb1p, Pan2p and Pan3p); growth of cells transformed with mutant constructs, overview; R506G (site-directed mutagenesis of Pab1p, the mutant shows no resistance to 3-AT in contrast to the wild-type protein, identification of interaction residues and domains with Ppb1p, Pan2p and Pan3p); V451A (site-directed mutagenesis of Pab1p, the mutant shows no resistance to 3-AT in contrast to the wild-type protein, identification of interaction residues and domains with Ppb1p, Pan2p and Pan3p); Y514C (site-directed mutagenesis of Pab1p, the mutant shows reduced resistance to 3-AT compared to the wild-type protein, identification of interaction residues and domains with Ppb1p, Pan2p and Pan3p)
Subunits: the enzyme requires the subunits Pan2p and Pan3p, as well as the poly(A)-binding protein Pab1p for activity
Cloning: expression of enzyme subunits in the two-hybrid system using strain L40, expression of lexA-tagged wild-type and mutant Pab1p, Pan2p, and Pan3p in Escherichia coli, expression of full-length and N-terminal constructs of factor Pbp1p in Escherichia coli, overview
Names used: PAN; poly(A) nuclease

Reverdatto, S.V.; Dutko, J.A.; Chekanova, J.A.; Hamilton, D.A.; Belostotsky, D.A. mRNA deadenylation by PARN is essential for embryogenesis in higher plants (2004), RNA, 10, 1200-1214.
Organisms: Arabidopsis thaliana, Caenorhabditis elegans, Schizosaccharomyces pombe
Natural substrates and products: mRNA deadenylation by exoribonucleolytic activity of PARN is essential for embryogenesis and viability, deadenylation of mRNA is often the first and rate-limiting step in mRNA decay, loss of the enzyme affects poly(A) tail length distribution of only a select subset of embryonic transcripts [Arabidopsis thaliana]; mRNA deadenylation by exoribonucleolytic activity of PARN is not essential for embryogenesis and viability [Schizosaccharomyces pombe, Caenorhabditis elegans]
Localisation: cytoplasm (predominantly, PARN lacks NLS motifs) [Arabidopsis thaliana]
Source tissue: leaf [Arabidopsis thaliana]; root [Arabidopsis thaliana]; stem [Arabidopsis thaliana]
Variants: D66A/E68A (site-directed mutagenesis, enzymatically inactive PARN, the mutant embryos are retarded, and culminate in an arrest at the bent-cotyledon stage, some show hyperadenylation of transcripts) [Arabidopsis thaliana]; construction of a PARN disruption mutant, the mutant shows no phenotype [Schizosaccharomyces pombe]; construction of embryos lacking PARN, the mutant embryos are retarded, and culminate in an arrest at the bent-cotyledon stage, some show hyperadenylation of transcripts, the phenotype cannot be rescued by expression of the wild-type enzyme in plants, loss of the enzyme affects poly(A) tail length distribution of only a select subset of embryonic transcripts [Arabidopsis thaliana]; gene silencing by microinjection of specific iRNA, the mutant worms show no phenotype [Caenorhabditis elegans]
Cloning: 2 genes, expression and sequence analysis, genotyping of plants, expression of His-tagged wild-type and mutant PARN as functional C-terminal maltose-binding protein-fusion protein in Escherichia coli, expression of wild-type GST-tagged enzyme in Spodoptera frugiperda Sf9 cells using the baculovirus transfection system [Arabidopsis thaliana]
Names used: the enzyme belongs to the family of RNAse D nucleases [Arabidopsis thaliana, Schizosaccharomyces pombe, Caenorhabditis elegans]; PARN [Arabidopsis thaliana, Schizosaccharomyces pombe, Caenorhabditis elegans]; poly(A)-specific 3'-5' ribonuclease [Arabidopsis thaliana, Schizosaccharomyces pombe, Caenorhabditis elegans]

Wu, M.; Reuter, M.; Lilie, H.; Liu, Y.; Wahle, E.; Song, H. Structural insight into poly(A) binding and catalytic mechanism of human PARN (2005), EMBO J., 24, 4082-4093.
Organisms: Homo sapiens
Protein: PARN (O95453)
Subunits: dimer
Crystal structure: free and RNA-bound forms, 20°C, hanging-drop method
Cloning: C-terminal-truncated PARN, expression in Escherichia coli
Purification: PARNn purified by glutathione-Sepharose 4B, MonoQ and Superdex 200 gel filtration columns. truncated PARN including the putative cap-binding domain purified by TALON affinity resin. full length PARN purified by Ni-NTA column
Names used: PARN

Nilsson, P.; Virtanen, A. Expression and purification of recombinant poly(A)-specific ribonuclease (PARN) (2006), Int. J. Biol. Macromol., 39, 1-3.
Organisms: Homo sapiens
Cloning: His tagged, expression in Escherichia coli BL21 (DE3)
Purification: His-tag affinity chromatography HiTrap Q HP and 7-Me-GTP-Sepharose affinity chromatography
Names used: PARN

Ren, Y.G.; Kirsebom, L.A.; Virtanen, A. Coordination of divalent metal ions in the active site of poly(A)-specific ribonuclease (2004), J. Biol. Chem., 279, 48702-48706.
Organisms: Escherichia coli, Escherichia coli BL21 (DE3)
Metals and ions: Cd2+ (2 mM, activates reaction, can modulated the substrate length requirement) [Escherichia coli]; Co2+ (2 mM, activates reaction, can modulated the substrate length requirement) [Escherichia coli]; Mg2+ (2 mM, activates reaction, can modulated the substrate length requirement) [Escherichia coli]; Mn2+ (2 mM, activates reaction) [Escherichia coli]; Zn2+ (2 mM, activates reaction) [Escherichia coli]
Variants: D28C (mutants inactive in presence of Mg2+, but with restored activity in presence of soft divalent metal ions, amino acid interacts with catalytically essential metal ions) [Escherichia coli]; D292C (mutants inactive in presence of Mg2+, but with restored activity in presence of soft divalent metal ions, amino acid interacts with catalytically essential metal ions) [Escherichia coli]; D382C (mutants inactive in presence of Mg2+, but with restored activity in presence of soft divalent metal ions, amino acid interacts with catalytically essential metal ions) [Escherichia coli]; E30C (inactive mutant, acitivity cannot be restored) [Escherichia coli]
Cloning: his-tagged recombinant wild type and mutants [Escherichia coli]
Purification: Ni2+ matrix [Escherichia coli]
Names used: PARN [Escherichia coli]

Yamashita, A.; Chang, T.C.; Yamashita, Y.; Zhu, W.; Zhong, Z.; Chen, C.Y.; Shyu, A.B. Concerted action of poly(A) nucleases and decapping enzyme in mammalian mRNA turnover (2005), Nat. Struct. Mol. Biol., 12, 1054-1063.
Organisms: Mus musculus
Protein: NIH3T3 fibroblasts
Localisation: cytoplasm (PAN2, PAN3 and PARN); nucleus (PARN able to shuttle between cytoplasm and nucleus)
Source tissue: fibroblast
Names used: PAN2; PAN3; PARN

Seal, R.; Temperley, R.; Wilusz, J.; Lightowlers, R.N.; Chrzanowska-Lightowlers, Z.M. Serum-deprivation stimulates cap-binding by PARN at the expense of eIF4E, consistent with the observed decrease in mRNA stability (2005), Nucleic Acids Res., 33, 376-387.
Organisms: Homo sapiens
Inhibitors (-): eIF4E (competition between PARN and eIF4E for the 5'-cap)
Source tissue: liver (Hep G2 cells)
Post-translational modification: phosphoprotein
Names used: PARN

Nishimura, N.; Kitahata, N.; Seki, M.; Narusaka, Y.; Narusaka, M.; Kuromori, T.; Asami, T.; Shinozaki, K.; Hirayama, T. Analysis of ABA hypersensitive germination2 revealed the pivotal functions of PARN in stress response in Arabidopsis (2005), Plant J., 44, 972-984.
Organisms: Arabidopsis thaliana
Protein: PARN (Q9LG26) ((L.) Heynh. ecotypes Columbia (Col), Landsberg erecta (Ler), wassilewskija (Ws) and Nossen (Nos))
Source tissue: flower; rosette L, cauline L, silique; root; seed; stem
Cloning: AHG2, mutant with Arabidopsis abscisic acid hypersensitivity, expression induced by treatment with Arabidopsis abscisic acid, high salinity and osmotic stress
Names used: AtPARN

Zhang, A.; Liu, W.F.; Yan, Y.B. Role of the RRM domain in the activity, structure and stability of poly(A)-specific ribonuclease (2007), Arch. Biochem. Biophys., 461, 255-262.
Organisms: Homo sapiens
Substrates and products: poly(A) RNA + H2O -> 5'-AMP + ?
Inhibitors (-): guanidine hydrochloride (full-length enzyme retains most of its activity at guanidine hydrochloride concentrations below 0.5 M, whereas an abrupt decrease of the activity of p54 and p46 is found when guanidine hydrochloride concentration is increased)
KM: 0.0000236 mM for poly(A) RNA (full-length 74 kDa PARN); 0.0000303 mM for poly(A) RNA (54 kDa form); 0.0000333 mM for poly(A) RNA (46 kDa form)
Molecular weight: 46000 Da (truncated form completely missing the RRM); 54000 Da (proteolytic fragment with half of the RRM); 74000 Da (full-length PARN)
Cloning: into vector pET28a, expressed in Escherichia coli BL21(DE3)pLys(S) cells
Purification: on Ni-NTA resin and by gel filtration, purity above 98%
Application: the entire RRM domain not only contributes to the substrate binding and efficient catalysis of PARN, but also stabilizes the overall structures of the protein. p46 contains only one Trp residue (W219), p54 contains two (W219 and W456), and p74 contains six (W219, W456, W474, W526, W531 and W639)
Names used: PARN

Liu, W.; Zhang, A.; He, G.; Yan, Y. The R3H domain stabilizes poly(A)-specific ribonuclease by stabilizing the RRM domain (2007), Biochem. Biophys. Res. Commun., 360, 846-851.
Organisms: Homo sapiens
Substrates and products: poly(A) RNA + H2O -> 5'-AMP + ? (one RNA-binding domain is required for the substrate binding, but not for the catalysis of PARN)
KM: 0.00036 mM for poly(A) RNA (full-length 74 kDa PARN); 0.00049 mM for poly(A) RNA (C-terminal truncated form); 0.00089 mM for poly(A) RNA (mutant p74deltaR3H); 0.00793 mM for poly(A) RNA (mutant p54deltaR3H)
Variants: removal of the R3H domain (mutant p74DR3H) leads to a dramatic decrease in the thermal stability of PARN, while removal of the RRM domain or both of the two RNA-binding domains only results in a minor decrease in PARN stability against thermal inactivation and denaturation
Molecular weight: 54000 Da (C-terminal truncated form); 74000 Da (full-length PARN)
Thermal stability: 49 °C (inactivation of the four PARNs at 49°C, p74 is more stable than p54, p54 is equally stable than mutant p54DR3H, mutant p54DR3H is more stable than mutant p74DR3H)
Cloning: R3H domain deletion mutants expressed in Escherichia coli
Purification: purity above 99%
Application: R3H domain may stabilize PARN by acting as a protector or intermolecular chaperone of the RRM domain
Names used: PARN

Chicoine, J.; Benoit, P.; Gamberi, C.; Paliouras, M.; Simonelig, M.; Lasko, P. Bicaudal-C recruits CCR4-NOT deadenylase to target mRNAs and regulates oogenesis, cytoskeletal organization, and its own expression (2007), Dev. Cell, 13, 691-704.
Organisms: Drosophila melanogaster
Activators (+): Bic-C activates CCR4-dependent deadenylation of specific mRNAs during early oogenesis. Bic-C binds specific segments of the Bic-C 50 untranslated region and negatively regulates its own expression by binding directly to NOT3/5, a component of the CCR4 core deadenylase complex. CCR4-HA and NOT3/5 form an RNase-resistant complex with Bic-C
Source tissue: ovary
Names used: CCR4 deadenylase complex

Liu, W.F.; Zhang, A.; Cheng, Y.; Zhou, H.M.; Yan, Y.B. Effect of magnesium ions on the thermal stability of human poly(A)-specific ribonuclease (2007), FEBS Lett., 581, 1047-1052.
Organisms: Homo sapiens
Substrates and products: poly(A) RNA + H2O -> 5'-AMP + ?
Metals and ions: Mg2+ (can protect PARN against thermal inactivation by increasing the midpoint of inactivation and decreasing the inactivation rate, protective effect is unique to Mg2+ in a concentration-dependent manner)
Inhibitors (-): Ca2+ (3 mM gradually decreases activity about 15fold); Co2+ (3 mM gradually decreases activity about 78fold); Mg2+ (behaves as a destabilizer of the overall structural stability of PARN, promotes thermal unfolding and aggregation at high temperatures); Mn2+ (3 mM gradually decreases activity about 5fold)
Thermal stability: 49 °C (in the absence of Mg2+, the activity of PARN decreases continuously with increasing temperature)
Cloning: plasmid pET33 containing the human parn gene expressed in Escherichia coli BL21(DE3)
Purification: by Ni2+ affinity chromatography and gel filtration, purity above 98%
Application: Mg2+ has dual effects on PARN stability, protecting the active site against denaturation, but destabilizing the overall structural stability of the protein
Names used: PARN